(2,4,5-trichlorophenoxy)acetate degradation in Burkholderia cepacia (Pseudomonas cepacia)

Class: Xenobiotic degradation

Member: Glutathione reductase, gene gor, UniProt P48639, EC 1.8.1.7
  2 glutathione + NADP(+) = glutathione disulfide + NADPH + H(+) [RHEA:11740]
  Cofactors: FAD
  Location: Cytoplasm
  Function: Catalyzes the reduction of glutathione disulfide (GSSG) to reduced glutathione (GSH). Constitutes the major mechanism to maintain a high GSH:GSSG ratio in the cytosol.
Member: Maleylacetate reductase, gene tftE, UniProt Q45072, EC 1.3.1.32
  3-oxoadipate + NAD(+) = maleylacetate + NADH + H(+) [RHEA:16981]
  3-oxoadipate + NADP(+) = maleylacetate + NADPH + H(+) [RHEA:16985]
